SynGO synapse annotation of Sfpq
Organism: Mus musculus
Type: Gene Ontology causal activity model
Rationale: 2/10/2017 Pim - shRNA KD of PSF (Fig.8) negatively affects Kinesin5-dependent dendritic transport of mRNA granules that contain transcripts for synapse marker proteins such as CAMKII (Fig.1/5/8) and Arc (Fig.1). 8/2/2018 Pim - Accession Q8VIJ6 was determined after blast analysis of shRNA sequence 5'-(AA)CGAACUUUUGGAAGAGGCC-3'.. Experimental description: Cells: "We cultured hippocampal neurons from E16 mouse embryos in MEM supplemented with"

Annotated activities:
1. activity of Sfpq [PMID 15312650]
   part of: dendritic transport of messenger ribonucleoprotein complex (occurs in hippocampal formation) [PMID 15312650]

Gene products: Sfpq